MNXR161003: Phospholipase A2 (18:1(9Z)/18:2(9Z,12Z)) (phosphatidylethanolamine)

Reaction: Phosphatidylethanolamine(18:1(9Z)/18:2(9Z,12Z)) (MNXM1093879) + H2O (WATER) = (9Z,12Z)-octadecadienoate (MNXM1108069) + 1-Oleoylglycerophosphoethanolamine (Delta 9) (MNXM9584)
Not balanced or not checked.
Compounds:
- Phosphatidylethanolamine(18:1(9Z)/18:2(9Z,12Z)) (MNXM1093879; biggM:pe1819Z182n6)
- H2O (WATER; mnx:WATER), H2O, charge 0, SMILES [H]O[H]
- (9Z,12Z)-octadecadienoate (MNXM1108069; chebi:30245), C18H31O2, charge -1, SMILES CCCCC/C=C\C/C=C\CCCCCCCC(=O)[O-]
- 1-Oleoylglycerophosphoethanolamine (Delta 9) (MNXM9584; biggM:peole_hs), C23H46NO7P, charge 0, SMILES CCCCCCCC/C=C/CCCCCCCC(=O)OCC(O)COP(=O)(O)OCCN

The same reaction in each source database:
- BiGG PLA2PE_OLE_LNA_c (Phospholipase A2 (18:1(9Z)/18:2(9Z,12Z)) (phosphatidylethanolamine)): H+ + Linoleic acid (all cis C18:2) n-6 + 1-Acyl-sn-glycero-3-phosphoethanolamine (n-C18:1) = H2O H2O + Phosphatidylethanolamine(18:1(9Z)/18:2(9Z,12Z))
